Receptor: IL2RA+IL2RB+IL2RG
Organism: Homo sapiens

Ligands in cell-cell communication lists:
IL2 (Interleukin-2): listed by CellChatDB v2, CellPhoneDB v5, Cellinker (via LIANA), ICELLNET (via LIANA), ICELLNET v2, LIANA consensus, OmniPath ligrecextra; IL2 signalling; secreted signaling; KEGG: hsa04060; Signaling by Interleukin; ligand-receptor; Cytokine: type 1; PMID 15546386, 15265897